uncharacterized protein
KEGG ortholog K09138

## Functional classification
* KEGG Orthology (KO) > Not Included in Pathway or Brite > Poorly characterized > Function unknown

## Cross-references
* COG: COG2014
